RHOF: innate immunity interactions
Curated in InnateDB. Organism: Homo sapiens.

- RHOF interacts with ELAVL1 (physical association; RHOF rna). anti bait coimmunoprecipitation, epithelial cell, cervical cancer cell line, PMID 19322201